Caption: Octadecanoid pathway gene induction in npq4. Induction of genes involved in the octadecanoid biosynthesis pathway in npq4 plants, as manifested by differences in levels of expression of jasmonate metabolism genes in rosette leaves of wild-type and npq4 Arabidopsis plants (measured by DNA microarrays). The numbers denote increases (fold changes) in levels of mRNAs encoding enzymes in the metabolic pathways in npq4 compared with wild-type plants.
Paper: Improper excess light energy dissipation in Arabidopsis results in a metabolic reprogramming. Martin Frenkel, et al. BMC Plant Biol. 2009;9:12-12. PMC2656510, F3
Pathway figure: Octadecanoid pathway gene induction in npq4
